EC 3.1.3.23: sugar-phosphatase

Reaction catalysed:
- sugar phosphate + H2O = sugar + phosphate
Comments:
- Has a wide specificity, acting on aldohexose 1-phosphates, ketohexose 1-phosphates, aldohexose 6-phosphates, ketohexose 6-phosphates, both phosphate ester bonds of fructose 1,6-bisphosphate, phosphoric esters of disaccharides, and on pentose and triose phosphates, but at a slower rate.
Class: Hydrolases (EC 3.-.-.-) > Acting on ester bonds (EC 3.1.-.-) > Phosphoric monoester hydrolases (EC 3.1.3.-)
Cofactors recorded on its proteins: Mg(2+) (11), Mn(2+) (7), Co(2+) (5), Zn(2+) (4)

Swiss-Prot proteins (11 in 6 organisms):
- Bacillus subtilis (strain 168): araL (P94526)
- Clostridium acetobutylicum (strain ATCC 824 / DSM 792 / JCM 1419 / IAM 19013 / LMG 5710 / NBRC 13948 / NRRL B-527 / VKM B-1787 / 2291 / W): CA_C3379 (Q97DU2)
- Escherichia coli (strain K12): hxpA (P77625), hxpB (P77247), ybiV (P75792), yidA (P0A8Y5), yigL (P27848)
- Escherichia coli O157:H7: hxpB (Q7ADF8), yigL (Q8X8L6)
- Escherichia coli O6:H1 (strain CFT073 / ATCC 700928 / UPEC): yidA (P0A8Y6)
- Shigella flexneri: yidA (P0A8Y7)
